L-arabinose degradation via L-ribulose in Lactiplantibacillus plantarum (strain ATCC BAA-793 / NCIMB 8826 / WCFS1) (Lactobacillus plantarum)

Class: Carbohydrate degradation

Sub-pathway: D-xylulose 5-phosphate from L-arabinose (bacterial route)
Step 1 of 3: L-arabinose isomerase, gene araA (lp_3554), UniProt Q88S84, EC 5.3.1.4
  beta-L-arabinopyranose = L-ribulose [RHEA:14821]
  Cofactors: Mn(2+)
  Function: Catalyzes the conversion of L-arabinose to L-ribulose.
  Evidence for the pathway: by sequence model
